MNXR183631: ribose 1-dehydrogenase (NADP(+))

Reaction: 2 H(+) (MNXM1) + D-ribonate (MNXM4556) + NADPH (MNXM738702) = NADP(+) (MNXM5) + beta-D-ribopyranose (MNXM732914) + H2O (WATER)
Mass and charge balanced.
Compounds:
- H(+) (MNXM1; mnx:PROTON), H, charge 1, SMILES [H+]
- D-ribonate (MNXM4556; chebi:17773), C5H9O6, charge -1, SMILES O=C([O-])[C@H](O)[C@H](O)[C@H](O)CO
- NADPH (MNXM738702; chebi:57783), C21H26N7O17P3, charge -4, SMILES NC(=O)C1=CN([C@@H]2O[C@H](COP(=O)([O-])OP(=O)([O-])OC[C@H]3O[C@@H](N4C=NC5=C4N=CN=C5N)[C@H](OP(=O)([O-])[O-])[C@@H]3O)[C@@H](O)[C@H]2O)C=CC1
- NADP(+) (MNXM5; chebi:58349), C21H25N7O17P3, charge -3, SMILES NC(=O)C1=CC=C[N+]([C@@H]2O[C@H](COP(=O)([O-])OP(=O)([O-])OC[C@H]3O[C@@H](N4C=NC5=C4N=CN=C5N)[C@H](OP(=O)([O-])[O-])[C@@H]3O)[C@@H](O)[C@H]2O)=C1
- beta-D-ribopyranose (MNXM732914; chebi:27476), C5H10O5, charge 0, SMILES O[C@@H]1[C@H](O)[C@H](O)CO[C@H]1O
- H2O (WATER; mnx:WATER), H2O, charge 0, SMILES [H]O[H]
EC numbers: 1.1.1.115 (ribose 1-dehydrogenase (NADP(+)))

The same reaction in each source database:
- ModelSEED rxn40720: H2O + NADP + Ribose = NADPH + 2 H+ + D-Ribonate
